iECED1_1282: Pentose Phosphate Pathway
Organism: Escherichia coli ED1a
12 reactions and 13 genes.

- D-Glucose 6-phosphate + NADP+ ⇌ 6-phospho-D-glucono-1,5-lactone + H+ + NADPH in the cytosol. Glucose 6-phosphate dehydrogenase (EC 1.1.1.363, 1.1.1.49), encoded by zwf [ECED1_2057]. Rhea 15842, 15843; KEGG R00835; MetaNetX MNXR99907.
- 6-phospho-D-glucono-1,5-lactone + H2O → 6-Phospho-D-gluconate + H+ in the cytosol. 6-phosphogluconolactonase (EC 3.1.1.31), encoded by pgl [ECED1_0729]. Rhea 12559, 12556; KEGG R02035; MetaNetX MNXR102539.
- 6-Phospho-D-gluconate → 2-Dehydro-3-deoxy-D-gluconate 6-phosphate + H2O in the cytosol. 6-phosphogluconate dehydratase (EC 4.2.1.12), encoded by edd [ECED1_2056]. Rhea 17280, 17278; KEGG R02036; MetaNetX MNXR97898.
- 2-Dehydro-3-deoxy-D-gluconate 6-phosphate → Glyceraldehyde 3-phosphate + Pyruvate in the cytosol. 2-dehydro-3-deoxy-phosphogluconate aldolase (EC 4.1.2.14, 4.1.2.55), encoded by eda [ECED1_2055]. Rhea 17092, 17091; KEGG R05605; MetaNetX MNXR97897.
- Glyceraldehyde 3-phosphate + Sedoheptulose 7-phosphate ⇌ D-Erythrose 4-phosphate + D-Fructose 6-phosphate in the cytosol. Transaldolase (EC 2.2.1.2), encoded by talA [ECED1_2897] or talB [ECED1_0008]. Rhea 17056, 17055; KEGG R01827; MetaNetX MNXR104715.
- Sedoheptulose 1,7-bisphosphate ⇌ Dihydroxyacetone phosphate + D-Erythrose 4-phosphate in the cytosol. Sedoheptulose 1,7-bisphosphate D-glyceraldehyde-3-phosphate-lyase (EC 4.1.2.13), encoded by fbaA [ECED1_3380]. Rhea 30167, 30170; KEGG R01829; MetaNetX MNXR99461.
- D-Erythrose 4-phosphate + D-Xylulose 5-phosphate ⇌ D-Fructose 6-phosphate + Glyceraldehyde 3-phosphate in the cytosol. Transketolase (EC 2.2.1.1), encoded by tktB [ECED1_2898]. Rhea 27627, 27628; KEGG R01830; MetaNetX MNXR104869.
- Alpha-D-Ribose 5-phosphate + D-Xylulose 5-phosphate ⇌ Glyceraldehyde 3-phosphate + Sedoheptulose 7-phosphate in the cytosol. Transketolase (EC 2.2.1.1), encoded by tktB [ECED1_2898]. MetaNetX MNXR104868.
- ATP + Sedoheptulose 7-phosphate → ADP + H+ + Sedoheptulose 1,7-bisphosphate in the cytosol. Phosphofructokinase (s7p) (EC 2.7.1.11), encoded by pfkA [ECED1_4618]. Rhea 31445, 31446; KEGG R01843; MetaNetX MNXR102510.
- 6-Phospho-D-gluconate + NADP+ → CO2 + NADPH + D-Ribulose 5-phosphate in the cytosol. Phosphogluconate dehydrogenase (EC 1.1.1.44, 1.1.1.351), encoded by gnd [ECED1_2378]. Rhea 10116, 10117; KEGG R01528; MetaNetX MNXR100389.
- D-Ribulose 5-phosphate ⇌ D-Xylulose 5-phosphate in the cytosol. Ribulose 5-phosphate 3-epimerase (EC 5.1.3.1), encoded by rpe [ECED1_4044]. Rhea 13677, 13680; KEGG R01529; MetaNetX MNXR104083.
- Alpha-D-Ribose 5-phosphate ⇌ D-Ribulose 5-phosphate in the cytosol. Ribose-5-phosphate isomerase (EC 5.3.1.6), encoded by rpiA [ECED1_3372] or rpiB [ECED1_4824]. MetaNetX MNXR104084.

Genes: eda, edd, fbaA, zwf, gnd, pfkA, pgl, rpe, rpiA, rpiB, talA, talB, tktB